Regulon: SPBC16G5.17 regulon
Species: Schizosaccharomyces pombe
Database: Gene Ontology annotations (PomBase)
Regulator gene: transcription factor

Targets (66):
- SPOM_SPAC11D3.16C (SPAC11D3.16c), uncharacterized protein: target of RNA polymerase II cis-regulatory region sequence-specific DNA binding, high-throughput direct assay, PMID 40015273
- SPOM_SPAC13C5.04 (SPAC13C5.04), amidotransferase: target of RNA polymerase II cis-regulatory region sequence-specific DNA binding, high-throughput direct assay, PMID 40015273
- tco1 (SPAC17G6.02c), RTA1-like protein: target of RNA polymerase II cis-regulatory region sequence-specific DNA binding, high-throughput direct assay, PMID 40015273
- SPOM_SPAC17G6.03 (SPAC17G6.03), phosphoprotein phosphatase: target of RNA polymerase II cis-regulatory region sequence-specific DNA binding, high-throughput direct assay, PMID 40015273
- SPOM_SPAC186.02C (SPAC186.02c), hydroxyacid dehydrogenase: target of RNA polymerase II cis-regulatory region sequence-specific DNA binding, high-throughput direct assay, PMID 40015273
- SPOM_SPAC186.03 (SPAC186.03), L-asparaginase: target of RNA polymerase II cis-regulatory region sequence-specific DNA binding, high-throughput direct assay, PMID 40015273
- gdt1 (SPAC186.05c), GDT1-like protein: target of RNA polymerase II cis-regulatory region sequence-specific DNA binding, high-throughput direct assay, PMID 40015273
- SPOM_SPAC186.06 (SPAC186.06), isomerase: target of RNA polymerase II cis-regulatory region sequence-specific DNA binding, high-throughput direct assay, PMID 40015273
- SPOM_SPAC186.08C (SPAC186.08c), L-lactate dehydrogenase: target of RNA polymerase II cis-regulatory region sequence-specific DNA binding, high-throughput direct assay, PMID 40015273
- pdc102 (SPAC186.09), pyruvate decarboxylase: target of RNA polymerase II cis-regulatory region sequence-specific DNA binding, high-throughput direct assay, PMID 40015273
- its3 (SPAC19G12.14), 1-phosphatidylinositol-4-phosphate 5-kinase: target of RNA polymerase II cis-regulatory region sequence-specific DNA binding, high-throughput direct assay, PMID 40015273
- SPOM_SPAC212.07C (SPAC212.07c), pseudo: target of RNA polymerase II cis-regulatory region sequence-specific DNA binding, high-throughput direct assay, PMID 40015273
- SPOM_SPAC27F1.05C (SPAC27F1.05c), aminotransferase: target of RNA polymerase II cis-regulatory region sequence-specific DNA binding, high-throughput direct assay, PMID 40015273
- SPOM_SPAC27F1.10 (SPAC27F1.10), uncharacterized protein: target of RNA polymerase II cis-regulatory region sequence-specific DNA binding, high-throughput direct assay, PMID 40015273
- SPOM_SPAC750.01 (SPAC750.01), aldo/keto reductase family protein: target of RNA polymerase II cis-regulatory region sequence-specific DNA binding, high-throughput direct assay, PMID 40015273
- SPOM_SPAC977.15 (SPAC977.15), dienelactone hydrolase family, implicated in cellular detoxification: target of RNA polymerase II cis-regulatory region sequence-specific DNA binding, high-throughput direct assay, PMID 40015273
- cbh1 (SPAC9E9.10c), CENP-B protein 1: target of RNA polymerase II cis-regulatory region sequence-specific DNA binding, high-throughput direct assay, PMID 40015273
- cmk1 (SPACUNK12.02c), calcium/calmodulin-dependent protein kinase Cmk1: target of RNA polymerase II cis-regulatory region sequence-specific DNA binding, high-throughput direct assay, PMID 40015273
- SPOM_SPAPB1A10.08 (SPAPB1A10.08), uncharacterized protein: target of RNA polymerase II cis-regulatory region sequence-specific DNA binding, high-throughput direct assay, PMID 40015273
- SPOM_SPBC1348.11 (SPBC1348.11), pseudo: target of RNA polymerase II cis-regulatory region sequence-specific DNA binding, high-throughput direct assay, PMID 40015273
- SPOM_SPBC1348.12 (SPBC1348.12), DNA-binding transcription factor: target of RNA polymerase II cis-regulatory region sequence-specific DNA binding, high-throughput direct assay, PMID 40015273
- ght7 (SPBC1348.14c), hexose transporter Ght7: target of RNA polymerase II cis-regulatory region sequence-specific DNA binding, high-throughput direct assay, PMID 40015273
- SPOM_SPBC13E7.07 (SPBC13E7.07), uncharacterized protein: target of RNA polymerase II cis-regulatory region sequence-specific DNA binding, high-throughput direct assay, PMID 40015273
- leo1 (SPBC13E7.08c), RNA polymerase II-associated Paf1 complex protein Leo1: target of RNA polymerase II cis-regulatory region sequence-specific DNA binding, high-throughput direct assay, PMID 40015273
- ght4 (SPBC1683.08), hexose transporter Ght4: target of RNA polymerase II cis-regulatory region sequence-specific DNA binding, high-throughput direct assay, PMID 40015273
- ypt1 (SPBC1703.10), GTPase Ypt1: target of RNA polymerase II cis-regulatory region sequence-specific DNA binding, high-throughput direct assay, PMID 40015273
- opa3 (SPBC1703.11), mitochondrial outer membrane lipid metabolism regulator Opa3: target of RNA polymerase II cis-regulatory region sequence-specific DNA binding, high-throughput direct assay, PMID 40015273
- prt1 (SPBC530.05), transcription factor: target of RNA polymerase II cis-regulatory region sequence-specific DNA binding, high-throughput direct assay, PMID 40015273
- iqw1 (SPBC609.03), WD repeat-containing protein: target of RNA polymerase II cis-regulatory region sequence-specific DNA binding, high-throughput direct assay, PMID 40015273
- fub2 (SPBP4G3.03), PI31 proteasome regulator family protein: target of RNA polymerase II cis-regulatory region sequence-specific DNA binding, high-throughput direct assay, PMID 40015273
- cmt2 (SPBPB21E7.04c), catechol O-methyltransferase 2: target of RNA polymerase II cis-regulatory region sequence-specific DNA binding, high-throughput direct assay, PMID 40015273
- SPOM_SPBPB21E7.11 (SPBPB21E7.11), uncharacterized protein: target of RNA polymerase II cis-regulatory region sequence-specific DNA binding, high-throughput direct assay, PMID 40015273
- SPOM_SPBPB2B2.06C (SPBPB2B2.06c), phosphoprotein phosphatase: target of RNA polymerase II cis-regulatory region sequence-specific DNA binding, high-throughput direct assay, PMID 40015273
- SPOM_SPBPB2B2.07C (SPBPB2B2.07c), uncharacterized protein: target of RNA polymerase II cis-regulatory region sequence-specific DNA binding, high-throughput direct assay, PMID 40015273
- SPOM_SPBPB2B2.08 (SPBPB2B2.08), uncharacterized protein: target of RNA polymerase II cis-regulatory region sequence-specific DNA binding, high-throughput direct assay, PMID 40015273
- pan5 (SPBPB2B2.09c), 2-dehydropantoate 2-reductase: target of RNA polymerase II cis-regulatory region sequence-specific DNA binding, high-throughput direct assay, PMID 40015273
- gal10 (SPBPB2B2.12c), UDP-glucose 4-epimerase/aldose 1-epimerase Gal10: target of RNA polymerase II cis-regulatory region sequence-specific DNA binding, high-throughput direct assay, PMID 40015273
- gal1 (SPBPB2B2.13), galactokinase Gal1: target of RNA polymerase II cis-regulatory region sequence-specific DNA binding, high-throughput direct assay, PMID 40015273
- SPOM_SPBPB8B6.02C (SPBPB8B6.02c), urea transporter: target of RNA polymerase II cis-regulatory region sequence-specific DNA binding, high-throughput direct assay, PMID 40015273
- fah1 (SPBPB8B6.03), acetamidase: target of RNA polymerase II cis-regulatory region sequence-specific DNA binding, high-throughput direct assay, PMID 40015273
- grt1 (SPBPB8B6.04c), transcription factor Grt1: target of RNA polymerase II cis-regulatory region sequence-specific DNA binding, high-throughput direct assay, PMID 40015273
- urk1 (SPCC162.11c), uridine kinase/uracil phosphoribosyltransferase: target of RNA polymerase II cis-regulatory region sequence-specific DNA binding, high-throughput direct assay, PMID 40015273
- btb1 (SPCC330.11), BTB/POZ family ubiquitin-type ligase substrate adaptor Btb1: target of RNA polymerase II cis-regulatory region sequence-specific DNA binding, high-throughput direct assay, PMID 40015273
- SPOM_SPCC584.16C (SPCC584.16c), uncharacterized protein: target of RNA polymerase II cis-regulatory region sequence-specific DNA binding, high-throughput direct assay, PMID 40015273
- pmd1 (SPCC663.03), leptomycin transmembrane transporter Pmd1: target of RNA polymerase II cis-regulatory region sequence-specific DNA binding, high-throughput direct assay, PMID 40015273
- SPOM_SPNCRNA.1202 (SPNCRNA.1202), ncRNA: target of RNA polymerase II cis-regulatory region sequence-specific DNA binding, high-throughput direct assay, PMID 40015273
- SPOM_SPNCRNA.1215 (SPNCRNA.1215), ncRNA: target of RNA polymerase II cis-regulatory region sequence-specific DNA binding, high-throughput direct assay, PMID 40015273
- SPOM_SPNCRNA.1216 (SPNCRNA.1216), ncRNA: target of RNA polymerase II cis-regulatory region sequence-specific DNA binding, high-throughput direct assay, PMID 40015273
- SPOM_SPNCRNA.1301 (SPNCRNA.1301), ncRNA: target of RNA polymerase II cis-regulatory region sequence-specific DNA binding, high-throughput direct assay, PMID 40015273
- SPOM_SPNCRNA.1303 (SPNCRNA.1303), ncRNA: target of RNA polymerase II cis-regulatory region sequence-specific DNA binding, high-throughput direct assay, PMID 40015273
- SPOM_SPNCRNA.1304 (SPNCRNA.1304), ncRNA: target of RNA polymerase II cis-regulatory region sequence-specific DNA binding, high-throughput direct assay, PMID 40015273
- SPOM_SPNCRNA.1318 (SPNCRNA.1318), ncRNA: target of RNA polymerase II cis-regulatory region sequence-specific DNA binding, high-throughput direct assay, PMID 40015273
- SPOM_SPNCRNA.1584 (SPNCRNA.1584), ncRNA: target of RNA polymerase II cis-regulatory region sequence-specific DNA binding, high-throughput direct assay, PMID 40015273
- SPOM_SPNCRNA.1697 (SPNCRNA.1697), ncRNA: target of RNA polymerase II cis-regulatory region sequence-specific DNA binding, high-throughput direct assay, PMID 40015273
- SPOM_SPNCRNA.298 (SPNCRNA.298), ncRNA: target of RNA polymerase II cis-regulatory region sequence-specific DNA binding, high-throughput direct assay, PMID 40015273
- SPOM_SPNCRNA.446 (SPNCRNA.446), ncRNA: target of RNA polymerase II cis-regulatory region sequence-specific DNA binding, high-throughput direct assay, PMID 40015273
- nc-tco1 (SPNCRNA.600), ncRNA: target of RNA polymerase II cis-regulatory region sequence-specific DNA binding, high-throughput direct assay, PMID 40015273
- SPOM_SPNCRNA.644 (SPNCRNA.644), ncRNA: target of RNA polymerase II cis-regulatory region sequence-specific DNA binding, high-throughput direct assay, PMID 40015273
- SPOM_SPNCRNA.645 (SPNCRNA.645), ncRNA: target of RNA polymerase II cis-regulatory region sequence-specific DNA binding, high-throughput direct assay, PMID 40015273
- SPOM_SPNCRNA.767 (SPNCRNA.767), ncRNA: target of RNA polymerase II cis-regulatory region sequence-specific DNA binding, high-throughput direct assay, PMID 40015273
- SPOM_SPNCRNA.768 (SPNCRNA.768), ncRNA: target of RNA polymerase II cis-regulatory region sequence-specific DNA binding, high-throughput direct assay, PMID 40015273
- SPOM_SPNCRNA.865 (SPNCRNA.865), ncRNA: target of RNA polymerase II cis-regulatory region sequence-specific DNA binding, high-throughput direct assay, PMID 40015273
- SPOM_SPNCRNA.868 (SPNCRNA.868), ncRNA: target of RNA polymerase II cis-regulatory region sequence-specific DNA binding, high-throughput direct assay, PMID 40015273
- SPOM_SPNCRNA.96 (SPNCRNA.96), ncRNA: target of RNA polymerase II cis-regulatory region sequence-specific DNA binding, high-throughput direct assay, PMID 40015273
- SPOM_SPNCRNA.978 (SPNCRNA.978), ncRNA: target of RNA polymerase II cis-regulatory region sequence-specific DNA binding, high-throughput direct assay, PMID 40015273
- snR40 (SPSNORNA.01), ncRNA: target of RNA polymerase II cis-regulatory region sequence-specific DNA binding, high-throughput direct assay, PMID 40015273
